Ox-FMN-Flavoproteins (cpd27731) in ModelSEED biochemistry

formula R, charge 0

Synonyms: an oxidized flavoprotein (FMN); flavoprotein (FMN); oxidized flavoprotein (FMN)

MetaCyc Ox-FMN-Flavoproteins

Formed in:
- FeS-Proteins + Red-FMNH2-Flavoproteins <=> 2 H+ + FeS-Proteins-Reduced + Ox-FMN-Flavoproteins (rxn19709)
Consumed in:
- NADH-P-OR-NOP + Ox-FMN-Flavoproteins <=> H+ + NAD-P-OR-NOP + Red-FMNH2-Flavoproteins (rxn19710)